Relations of Homo sapiens (24E)-3alpha,7alpha-dihydroxy-5beta-cholest-24-en-26-oyl-CoA(4-) in HumanCyc, through Pathway Commons
Pathway Commons derived these pairs by rule from the database's reactions. Any PMIDs belong to those reactions, and may not test the pair.

(24E)-3alpha,7alpha-dihydroxy-5beta-cholest-24-en-26-oyl-CoA(4-) is produced from (25S)-3alpha,7alpha-Dihydroxy-5beta-cholestanoyl-CoA; acceptor.
(24E)-3alpha,7alpha-dihydroxy-5beta-cholest-24-en-26-oyl-CoA(4-) is used to produce (24R,25R)-3alpha,7alpha,24-trihydroxy-5beta-cholestan-26-oyl-CoA(4-).